Organism: Homo sapiens

Regulation collected from pathway and interaction resources:
1. DIABLO (Diablo IAP-binding mitochondrial protein) inhibits [this gene product] [BioGRID, HINT, HPRD, InnateDB, SPIKE; PMID 22788920, 15200957, 15300255, 15507451, 33961781, 36758104, 36758105, 36758106]
2. HTRA2 (Serine protease HTRA2, mitochondrial) inhibits [this gene product] [ACSN, Cui2007, HINT, HPRD, InnateDB, SPIKE, Wang; PMID 15781261, 15300255, 15507451, 36758104, 36758105, 36758106, 15200957, 16713569]
3. CASP3 (Caspase-3) inhibits [this gene product] [HINT, HPRD, SPIKE; PMID 15200957, 15507451, 36758104, 36758106]
4. CASP9 (Caspase-9) inhibits [this gene product] [HINT, HPRD, InnateDB, SPIKE; PMID 15300255, 15507451, 36758105, 36758106]
5. RNF41 (E3 ubiquitin-protein ligase NRDP1) inhibits [this gene product] [ACSN, Cui2007, Wang; PMID 14765125]
6. RPS27A+UBA1 complex activates [this gene product] [SIGNOR; PMID 34199813]
7. RPS27A+UBA6 complex activates [this gene product] [SIGNOR; PMID 34199813]
8. UBA1+UBA52 complex activates [this gene product] [SIGNOR; PMID 34199813]
9. UBA1+UBB complex activates [this gene product] [SIGNOR; PMID 34199813]
10. UBA1+UBC complex activates [this gene product] [SIGNOR; PMID 34199813]
11. UBA52+UBA6 complex activates [this gene product] [SIGNOR; PMID 34199813]
12. UBA6+UBB complex activates [this gene product] [SIGNOR; PMID 34199813]
13. UBA6+UBC complex activates [this gene product] [SIGNOR; PMID 34199813]
14. AR (Androgen receptor) regulates transcription of [this gene product] [HTRIdb; PMID 20610535]
15. Binding partners, no direction known: EXOC4 [HPRD, SPIKE; PMID 18329369]; MAP2K1 [HPRD, SPIKE; PMID 18329369]; PLK1 [HINT, HPRD, IntAct, SPIKE; PMID 18329369, 26496610]; USP8 [BioGRID, HPRD; PMID 18329369]

Intercellular roles and location: intracellular, receptor, transmembrane

Target: BIRC6
Identifier: Q9NR09
Protein name: Dual E2 ubiquitin-conjugating enzyme/E3 ubiquitin-protein ligase BIRC6